Data on one enzyme class from the literature (BRENDA)
Reaction: (R)-2-hydroxyglutarate + pyruvate = 2-oxoglutarate + (R)-lactate

Substrates and products:
- no substrate: L-lactate. The enzyme displays dehydrogenase activity with artificial acceptor dichlorophenolindophenol; Saccharomyces cerevisiae [Becker-Kettern 2016]
- 2-oxoglutarate + D-lactate <=> D-2-hydroxyglutarate + pyruvate; Saccharomyces cerevisiae [Becker-Kettern 2016]
- D-2-hydroxyglutarate + oxaloacetate <=> 2-oxoglutarate + malate; Saccharomyces cerevisiae [Becker-Kettern 2016]
- D-2-hydroxyglutarate + pyruvate <=> 2-oxoglutarate + D-lactate; Saccharomyces cerevisiae [Becker-Kettern 2016]

Cofactors:
- FAD (enzyme is a FAD-dependent transhydrogenase using pyruvate as a hydrogen acceptor); Saccharomyces cerevisiae [Becker-Kettern 2016]

Metals and ions:
- Co2+ (0.005 mM, about 3fold stimulation); Saccharomyces cerevisiae [Becker-Kettern 2016]
- Zn2+ (0.005 mM, about 3fold stimulation); Saccharomyces cerevisiae [Becker-Kettern 2016]

KM:
- 0.111 mM for D-2-hydroxyglutarate (pH 9.5, 30°C); Saccharomyces cerevisiae [Becker-Kettern 2016]
- 0.45 mM for pyruvate (pH 9.5, 30°C); Saccharomyces cerevisiae [Becker-Kettern 2016]

kcat:
- 4 s-1 for D-2-hydroxyglutarate (pH 9.5, 30°C); Saccharomyces cerevisiae [Becker-Kettern 2016]
- 4.9 s-1 for pyruvate (pH 9.5, 30°C); Saccharomyces cerevisiae [Becker-Kettern 2016]

kcat/KM:
- 12 mM-1 s-1 for pyruvate (pH 9.5, 30°C); Saccharomyces cerevisiae [Becker-Kettern 2016]
- 36 mM-1 s-1 for D-2-hydroxyglutarate (pH 9.5, 30°C); Saccharomyces cerevisiae [Becker-Kettern 2016]

Function:
- physiological function (a mutant strain lacking cytosolic transhydrogenase Dld3 activity accumulates millimolar levels of D-2-hydroxyglutarate); Saccharomyces cerevisiae [Becker-Kettern 2016]

Localisation:
- cytosol; Saccharomyces cerevisiae [Becker-Kettern 2016]

Purification:
- recombinant protein. Purified fractions show a yellow color; Saccharomyces cerevisiae [Becker-Kettern 2016]

Enzyme: EC 1.1.99.40: (R)-2-hydroxyglutarate-pyruvate transhydrogenase.
Class: Oxidoreductases > Acting on the CH-OH group of donors > With unknown physiological acceptors
Synonyms: D-2-hydroxyglutarate-pyruvate transhydrogenase, DLD3
Protein:
- DLD3 (P39976); Saccharomyces cerevisiae [Becker-Kettern 2016]
Names used:
- D-2-hydroxyglutarate-pyruvate transhydrogenase; Saccharomyces cerevisiae [Becker-Kettern 2016]
- DLD3; Saccharomyces cerevisiae [Becker-Kettern 2016]

References:
[Becker-Kettern 2016] Becker-Kettern, J.; Paczia, N.; Conrotte, J.F.; Kay, D.P.; Guignard, C.; Jung, P.P.; Linster, C.L. Saccharomyces cerevisiae forms D-2-hydroxyglutarate and couples its degradation to D-lactate formation via a cytosolic transhydrogenase (2016), J. Biol. Chem., 291, 6036-6058.